Relations of Homo sapiens GPR89B in Comparative Toxicogenomics Database, through Pathway Commons

GPR89B is affected by Lactic Acid [PMID 30851411]; acrylamide [PMID 32763439]; aflatoxin B1 [PMID 27153756]; azoxystrobin [PMID 33512557]; calcium dichloride [PMID 25824407]; doxorubicin [PMID 29803840]; ivermectin [PMID 32959892]; picoxystrobin [PMID 33512557]; rotenone [PMID 33512557]; valproic acid [PMID 29154799].